1-hydroxy-2-naphthoate,NADPH:oxygen oxidoreductase (2-hydroxylating, decarboxylating)
KEGG reaction R09818

## Equation
1-Hydroxy-2-naphthoate + NADPH + H+ + Oxygen <=> Naphthalene-1,2-diol + NADP+ + H2O + CO2

## Compounds
* H2O (C00001, H2O)
* NADPH (C00005, C21H30N7O17P3)
* NADP+ (C00006, C21H29N7O17P3)
* Oxygen (C00007, O2)
* CO2 (C00011, CO2)
* H+ (C00080, H)
* Naphthalene-1,2-diol (C03012, C10H8O2)
* 1-Hydroxy-2-naphthoate (C03203, C11H8O3)

## Substrate-product pairs
* NADPH / NADP+ (RC00001)
* Naphthalene-1,2-diol / 1-Hydroxy-2-naphthoate (RC00389)

## Enzymes
* 1-hydroxy-2-naphthoate hydroxylase (EC 1.14.13.135)

## Comment
* NADH (see R05632)

## Cross-references
* RHEA: 31574
